phosphomevalonate kinase
Class: enzyme
Family: Lanosterol biosynthesis pathway
Genes: human PMVK; mouse Pmvk; rat Pmvk

Ligands:
Endogenous: (R)-5-diphosphomevalonate (inhibitor, competitive; pKi 4.8; human; PMID 17902708)
3-hydroxy-3-methyl-6-phosphohexanoic acid (inhibitor, inhibition; pKi 3.8; rat)
cinnamic acid (inhibitor, competitive; pKi 2.4; rat; PMID 226078)
isoferulic acid (inhibitor, competitive; pKi 2.4; rat; PMID 226078)